# T-box(Val) regulon

Organism: Oenococcus oeni PSU-1
Source: RegPrecise 3
Regulator type: RNA regulatory element
Size: 1 genes in 1 operons
Method: comparative genomics reconstruction; positions are relative to the first gene's start codon

Regulated operons:
Operon valS
  Element: ATACTAATAGTCAAC... at -327 (score 68.3)
  valS (OEOE_1392): Valyl-tRNA synthetase (EC 6.1.1.9)

Biological process: Amino acid metabolism
Effector: Val-tRNA
Regulator family: RF00230
Regulog: T-box(Val) - Lactobacillaceae
